Pathway figure: Various roles of C3 in complement activation and effector functions
Paper: Complement component C3 - The “Swiss Army Knife” of innate immunity and host defense. Daniel Ricklin, et al. Immunol Rev. ;274(1):33-58. PMC5427221, FIGURE 1
Candidate Homo sapiens genes, from OCR of the figure and alias matching: C3, CP, AFP, CD46, BCR, CR1, CR2

Caption: The various roles of C3 in complement activation and effector functions. (A) Schematic representation of the complement cascade. Initiation of classical and lectin pathway (CP, LP) via pattern recognition molecules, and of the alternative pathway via tick-over or adsorption, leads to the formation of initial C3 convertases, which activate C3. C3 can also be cleaved directly by extrinsic proteases. Independent of the activation route, the cleavage product C3b can form new convertases after engagement of factor B and D (FB, FD), thereby fueling an amplification loop that leads to rapid opsonization of the target surface with C3b. Increasing C3b densities facilitate the formation of C5 convertases that initiate the terminal pathway with generation of the lytic membrane attack complex (MAC) and the potent anaphylatoxin C5a. At the same time, C3 fragments exert direct effector functions. Although C3a binds to the anaphylatoxin receptor C3aR, C3b and its degradation products iC3b and C3dg interact with a variety of complement receptors (CR) to mediate immune adhesion, phagocytosis, and adaptive immune stimulation. Properdin (factor P, FP) enhances convertase stability, but regulators of complement activation (RCA) promote its decay and enable the degradation of C3b. (B) C3-induced complement initiation via hydrolysis in solution and physical adsorption on surfaces (i.e. “tick-over”) or via proposed capturing by bridging molecules such as properdin or P-selectin. (C) Amplification of the initial complement response, driven by the formation of C3bBb complexes via interaction of C3b with FB to form the pro-convertase C3bB and subsequent activation by FD. (D) Examples of major effector functions of C3 fragments, including chemotaxis and cell activation via C3a, phagocytosis of opsonized particles, immune adhesion and shuttling, and adaptive modulation via B-and T-cell stimulation. (E) Induction of the terminal pathway by increasing densities of C3b, leading to the generation of C5a and MAC. Ab, antibody; Ag, antigen; BCR, B-cell receptor; C3aR, C3a receptor; C5aR1, C5a receptor 1 (CD88); C5aR2, C5a receptor 2 (C5L2); CL-11, collectin 11; CRIg, CR of the immunoglobulin family; Fcn, ficolins; FI, factor I; MASP, MBL-associated serine protease; MBL, mannose-binding lectin; PAMP, pathogen-associated molecular patterns; RBC, red blood cell; TCR, T-cell receptor
